Pathway figure: STING Agonists/Antagonists: Their Potential as Therapeutics and Future Developments
Paper: STING Agonists/Antagonists: Their Potential as Therapeutics and Future Developments. Danilo Guerini. Cells. 2022 Apr;11(7):1159. PMC8998017, F1
Text mining of the figure suggests these Homo sapiens genes: CGAS, ENPP1, IL6
Text mining of the figure suggests these Mus musculus genes: di, Ntp, Cgas, Enpp1, Il6

Caption: An increase in dsDNA in the cytosol can be the result of bacterial or viral infections. The entry of extracellular (ex.) DNA via endosomes results in the escape of partially digested DNA to the tightly controlled different DNAses, whose expression might vary from cell to cell. Bacteria might also activate the pathway by bypassing cGAS since cyclic dinucleotides produced by bacteria have been shown to bind to STING: cGAS (blue) is activated when cytosolic DNA is increased, and it synthetizes cGAMP. After binding cGAMP (red), STING dimerizes/multimerizes (green) and promotes the transcription of many cytokines belonging to the IFN type I family. The DNA-driven immune response is responsible for tumor immunity and plays a pivotal role in autoinflammation and autoimmunity. The cGAS/STING pathway can be modulated at different sites. Inhibition of the DNAses (1), the cGAMP transporters (shown using the example of SLC19A1) (2), or the cGAMP degrading enzymes ENPP1 (3) results in the increased activity of the pathway. Based on the current experience in drug discovery, it is unlikely that we will ever find low molecular weight compounds capable of stimulating at (1), (2), and (3); therefore, “inhibition” (violet-striped triangles) is to be considered the only therapeutic option. Using STING agonists (yellow triangle) (4) is the other option considered for activating the pathway. The activation of the cGAS/STING pathway has been shown to have a large potential for fighting tumors but might also be valuable in cases where a strong transient increase of the IFN response could help fight viral infection. Inhibition of the cGAS/STING pathway can be achieved with cGAS (5) or STING (4) specific inhibitors (red triangle). This intervention might be relevant for many autoinflammatory diseases that show an increase in IFN type I response. Evidence suggests that the cGAS/STING pathway controls autophagy and it has a role in apoptosis/necrosis. The relevance of these branches of the cGAS/STING pathway for their potential role in disease pathology is currently not well understood.
